One subsystem of iJO1366, a genome-scale metabolic model of Escherichia coli str. K-12 substr. MG1655: 10 reactions and 39 genes.

1. Acetate kinase, EC 2.7.2.15, 2.7.2.1
   Acetate + ATP ⇌ Acetyl phosphate + ADP  (cytosol)
   Genes: tdcD [b3115] or ackA [b2296] or purT [b1849]

2. Phosphotransacetylase, EC 2.3.1.8
   Acetyl-CoA + Phosphate ⇌ Acetyl phosphate + CoA  (cytosol)
   Genes: pta [b2297] or eutD [b2458]

3. Acetyl-CoA synthetase, EC 6.2.1.1
   Acetate + ATP + CoA → Acetyl-CoA + AMP + Diphosphate  (cytosol)
   Genes: acs [b4069]

4. Acetaldehyde dehydrogenase (acetylating), EC 1.2.1.10
   Acetaldehyde + CoA + NAD+ ⇌ Acetyl-CoA + H+ + NADH  (cytosol)
   Genes: mhpF [b0351] or adhE [b1241]

5. Pyruvate synthase
   CoA + 2 Flavodoxin semi oxidized + Pyruvate ⇌ Acetyl-CoA + CO2 + 2 Flavodoxin reduced + H+  (cytosol)
   Genes: (fldA [b0684] and ydbK [b1378]) or (fldB [b2895] and ydbK [b1378])

6. Alcohol dehydrogenase (ethanol), EC 1.1.1.71, 1.1.1.1
   Ethanol + NAD+ ⇌ Acetaldehyde + H+ + NADH  (cytosol)
   Genes: adhP [b1478] or adhE [b1241] or frmA [b0356]

7. D-lactate dehydrogenase, EC 1.1.1.28
   D-Lactate + NAD+ ⇌ H+ + NADH + Pyruvate  (cytosol)
   Genes: dld [b2133] or ldhA [b1380]

8. Pyruvate formate lyase, EC 2.3.1.54
   CoA + Pyruvate → Acetyl-CoA + Formate  (cytosol)
   Genes: (pflA [b0902] and pflB [b0903]) or (pflA [b0902] and tdcE [b3114]) or (pflD [b3951] and pflC [b3952]) or ((pflA [b0902] and pflB [b0903]) and grcA [b2579])

9. Formate-hydrogen lyase
   Formate + H+ → CO2 + Hydrogen  (cytosol)
   Genes: (fdhF [b4079] and (hyfA [b2481] and hyfB [b2482] and hyfC [b2483] and hyfD [b2484] and hyfE [b2485] and hyfF [b2486] and hyfG [b2487] and hyfH [b2488] and hyfI [b2489] and hyfJ [b2490])) or (fdhF [b4079] and (hycG [b2719] and hycF [b2720] and hycE [b2721] and hycD [b2722] and hycC [b2723] and hycB [b2724])) Closed in the default model.

10. Oxaloacetate decarboxylase, EC 4.1.1.3, 1.1.1.38, 1.1.1.40
   H+ + Oxaloacetate → CO2 + Pyruvate  (cytosol)
   Genes: eda [b1850]

Genes: mhpF, adhE, tdcD, ackA, purT, acs, adhP, frmA, fdhF, hyfA, hyfB, hyfC, hyfD, hyfE, hyfF, hyfG, hyfH, hyfI, hyfJ, hycG, hycF, hycE, hycD, hycC, hycB, dld, ldhA, eda, pflA, pflB, tdcE, pflD, pflC, grcA, fldA, ydbK, fldB, pta, eutD

Subsystem: Pyruvate Metabolism